LMNB2: pathway-derived functional interactions
Reactome functional interaction network. Organism: Homo sapiens.

- LMNB2 is acted on by [activation] CASP2, CASP6.
- LMNB2 is acted on by [catalysis] CASP3.